Ligand: CXCL1 (melanoma growth stimulating activity, alpha / GRO-a)
Organism: Homo sapiens

Receptors in cell-cell communication lists:
IL8RB (CXCR2): listed by Kirouac 2010